AT2G25790
Organism: Arabidopsis thaliana

Ligands in cell-cell communication lists:
- CLE43 (CLAVATA3/ESR (CLE)-related protein 43): listed by PlantPhoneDB; from literature
- CLE45 (CLAVATA3/ESR (CLE)-related protein 45): listed by PlantPhoneDB; from STRING; from literature